Myod1 (myogenic differentiation 1)
Mus musculus, TRRUST v2

Content: regulatory links found by sentence-based text mining and checked by hand

Activated targets (19):
- Actc1 (actin, alpha, cardiac muscle 1): PMID 8631961
- Ccnd3 (cyclin D3): PMID 12105204
- Myf6 (myogenic factor 6): PMID 7852366
- Acacb (acetyl-Coenzyme A carboxylase beta): PMID 12642900
- Myl1 (myosin, light polypeptide 1): PMID 1658001, 1847512
- Maf (MAF bZIP transcription factor): PMID 14521912
- Arnt (aryl hydrocarbon receptor nuclear translocator): PMID 9733792
- Itga7 (integrin alpha 7): PMID 16129691, 8798472
- Cdkn1c (cyclin dependent kinase inhibitor 1C): PMID 18513743, 22740650
- Trp73 (transformation related protein 73): PMID 16007124
- Selenow (selenoprotein W): PMID 20956524
- Smad7 (SMAD family member 7): PMID 16880533
- Rb1 (RB transcriptional corepressor 1): PMID 12105204, 7970718, 12665587
- Cdkn1a (cyclin dependent kinase inhibitor 1A): PMID 12105204, 15254975, 18211587
- Ifi204 (interferon activated gene 204): PMID 10958697
- Sgcg (sarcoglycan, gamma (dystrophin-associated glycoprotein)): PMID 11179961
- Ckm (creatine kinase, muscle): PMID 18211587, 8999959, 9690516
- Des (desmin): PMID 8062833
- Ankrd2 (ankyrin repeat domain 2): PMID 23824195

Repressed targets (4):
- Fosl1 (fos-like antigen 1): PMID 25006242
- Igh (immunoglobulin heavy chain complex): PMID 7958889
- Myf5 (myogenic factor 5): PMID 1330322
- Reck (reversion-inducing-cysteine-rich protein with kazal motifs): PMID 16007210

Targets reported both ways (2):
- Myog (myogenin): PMID 1659574, 17194702, 17562853, 20026653
- Sgca (sarcoglycan, alpha (dystrophin-associated glycoprotein)): PMID 16797743, 18078839

Targets, direction not stated (25):
- Acta2 (actin alpha 2, smooth muscle, aorta): PMID 19269978
- Aldh1a1 (aldehyde dehydrogenase family 1, subfamily A1): PMID 8382796
- Atp6v1e1 (ATPase, H+ transporting, lysosomal V1 subunit E1): PMID 8382796
- Atp9a (ATPase, class II, type 9A): PMID 24535414
- Atxn3 (ataxin 3): PMID 15233999
- Barx2 (BarH-like homeobox 2): PMID 12486129
- Bmp5 (bone morphogenetic protein 5): PMID 8668207
- Ccnd1 (cyclin D1): PMID 20940258
- Cdc6 (cell division cycle 6): PMID 20048262
- Cdh15 (cadherin 15): PMID 20334626
- Cdo1 (cysteine dioxygenase 1, cytosolic): PMID 15572127
- Cdon (cell adhesion associated, oncogene regulated): PMID 15572127
- Crebbp (CREB binding protein): PMID 10744749
- Dcx (doublecortin): PMID 12023284
- Inpp5k (inositol polyphosphate 5-phosphatase K): PMID 20336382
- Myh7b (myosin, heavy chain 7B, cardiac muscle, beta): PMID 22638570
- Myl2 (myosin, light polypeptide 2, regulatory, cardiac, slow): PMID 8589760
- Myl6 (myosin, light polypeptide 6, alkali, smooth muscle and non-muscle): PMID 1847512
- Ppargc1a (peroxisome proliferative activated receptor, gamma, coactivator 1 alpha): PMID 19522704
- Sdc1 (syndecan 1): PMID 8049475
- Smarca4 (SWI/SNF related, matrix associated, actin dependent regulator of chromatin, subfamily a, member 4): PMID 20421421
- Smtnl1 (smoothelin-like 1): PMID 21352594
- Snai2 (snail family zinc finger 2): PMID 12023284
- Sp7 (Sp7 transcription factor 7): PMID 18372333
- Zbtb18 (zinc finger and BTB domain containing 18): PMID 20059953
